Ppp5c: innate immunity interactions
Curated in InnateDB. Organism: Mus musculus.

- Ppp5c interacts with Hsp90b1 (physical association). coimmunoprecipitation, epithelial cell, renal tubule, PMID 19265198